L-leucine biosynthesis in Halorhodospira halophila (strain DSM 244 / SL1) (Ectothiorhodospira halophila (strain DSM 244 / SL1))

Class: Amino-acid biosynthesis

Sub-pathway: L-leucine from 3-methyl-2-oxobutanoate
Step 2 of 4: 3-isopropylmalate dehydratase large subunit, gene leuC (Hhal_1812), UniProt A1WY14, EC 4.2.1.33
  (2R,3S)-3-isopropylmalate = (2S)-2-isopropylmalate [RHEA:32287]
  Cofactors: [4Fe-4S] cluster
  Function: Catalyzes the isomerization between 2-isopropylmalate and 3-isopropylmalate, via the formation of 2-isopropylmaleate.
  Evidence for the pathway: by sequence model
